C18orf54 (chromosome 18 open reading frame 54)
Signalling relations curated in SPIKE. Organism: Homo sapiens.

Interacts with: MAGEA11 (Y2H) [PMID 16189514, 17145710]